Caption: Proposed signaling pathway for G2A-mediated enhancement of apoptotic cell engulfment. PGES, prostaglandin-E synthase; AC, adenylyl cyclase.
Paper: Signaling via Macrophage G2A Enhances Efferocytosis of Dying Neutrophils by Augmentation of Rac Activity. S. Courtney Frasch, et al. J Biol Chem. 2011 Apr 8;286(14):12108-12122. PMC3069415, F8
Pathway figure: Proposed signaling pathway for G2A-mediated enhancement of apoptotic cell engulfment
